A KEGG ortholog group

## Functional classification
  KEGG Orthology (KO) > Brite Hierarchies > Protein families: metabolism > Protein kinases
  Enzymes > 2. Transferases > 2.7  Transferring phosphorus-containing groups > 2.7.11  Protein-serine/threonine kinases > 2.7.11.1  non-specific serine/threonine protein kinase
  Protein kinases > Serine/threonine kinases: STE group > STE20 family

Name of this ortholog: Nik-related protein kinase
KEGG ortholog K16313
Symbol: NRK
EC: 2.7.11.1

## Genes in model organisms
  Homo sapiens (human): NRK
  Mus musculus (house mouse): Nrk
  Rattus norvegicus (rat): Nrk

## References
  Nakano K et al. NESK, a member of the germinal center kinase family that activates the c-Jun N-terminal kinase pathway and is expressed during the late stages of embryogenesis. J Biol Chem 275:20533-9 (2000) PMID:10801798
  Denda K et al. Nrk, an X-linked protein kinase in the germinal center kinase family, is required for placental development and fetoplacental induction of labor. J Biol Chem 286:28802-10 (2011) PMID:21715335
